# Oxacillin Action Pathway (SMP0125922, PW127494)

Organism: Streptococcus pneumoniae (strain ATCC BAA-255 / R6)
Category: Metabolite Pathway / Drug Action

## Summary
Oxacillin is a penicillin antibiotic used to treat a number of susceptible bacterial infections. Oxacillin is a penicillin beta-lactam antibiotic used in the treatment of bacterial infections caused by susceptible, usually gram-positive, organisms. By binding to specific penicillin-binding proteins (PBPs) located inside the bacterial cell wall, Oxacillin inhibits the third and last stage of bacterial cell wall synthesis. Cell lysis is then mediated by bacterial cell wall autolytic enzymes such as autolysins; it is possible that Oxacillin interferes with an autolysin inhibitor.

## Genes in the diagram
penA

## Compounds and other labels in the diagram
D-Alanine; D-Aspartic acid; Oxacillin; Penicillin; Peptide; Protein